Type: complex
Organism: Homo sapiens

Targets:
[this complex] up-regulates Protein_maturation (phenotype) (indirect). PMID 38012514

Regulator: M-AAA protease complex, AFG3L2-SPG7 variant
Identifier: SIGNOR-C736
Members: AFG3L2, SPG7